One subsystem of iSbBS512_1146, a genome-scale metabolic model of Shigella boydii CDC 3083-94: 8 reactions and 13 genes.

1. NADH:flavorubredoxin oxidoreductase, EC 1.7.1.14
   H+ + NADH + 2 Nitric oxide -> H2O + Nitrous oxide + NAD+  (cytosol)
   Genes: norV [SbBS512_E3167] and norW [SbBS512_E3166]

2. Nitrate reductase (Ubiquinol-8)
   Nitrate [periplasm] + Ubiquinol-8 [cytosol] -> H2O [periplasm] + Nitrite [periplasm] + Ubiquinone-8 [cytosol]
   Genes: (napB [SbBS512_E0738] and napA [SbBS512_E0735]) and napC [SbBS512_E0739] and napG [SbBS512_E0736] and napH [SbBS512_E0737]

3. Nitrite Reductase (Ubiquinole-8, periplasm)
   2 H+ [periplasm] + Nitrite [periplasm] + 3 Ubiquinol-8 [cytosol] -> 2 H2O [periplasm] + Ammonium [periplasm] + 3 Ubiquinone-8 [cytosol]
   Genes: nrfA [SbBS512_E4591] and nrfB [SbBS512_E4592] and nrfC [SbBS512_E4593] and nrfD [SbBS512_E4594]

4. Nitrite Reductase (Menaquinole-8, periplasm)
   2 H+ [periplasm] + 3 Menaquinol 8 [cytosol] + Nitrite [periplasm] -> 2 H2O [periplasm] + 3 Menaquinone 8 [cytosol] + Ammonium [periplasm]
   Genes: nrfA [SbBS512_E4591] and nrfB [SbBS512_E4592] and nrfC [SbBS512_E4593] and nrfD [SbBS512_E4594]

5. Nitrate reductase (Menaquinol-8) (periplasm), EC 1.7.99.4
   Menaquinol 8 [cytosol] + Nitrate [periplasm] -> H2O [periplasm] + Menaquinone 8 [cytosol] + Nitrite [periplasm]
   Genes: (napB [SbBS512_E0738] and napA [SbBS512_E0735]) and napC [SbBS512_E0739]

6. Nitric oxide dioxygenase, EC 1.14.12.17
   NADH + 2 Nitric oxide + 2 O2 -> H+ + NAD+ + 2 Nitrate  (cytosol)
   Genes: hmp [SbBS512_E2917]

7. Nitric oxide dioxygenase, EC 1.14.12.17
   NADPH + 2 Nitric oxide + 2 O2 -> H+ + NADP+ + 2 Nitrate  (cytosol)
   Genes: hmp [SbBS512_E2917]

8. Ureidoglycolate hydrolase, EC 3.5.3.19, 3.5.1.116
   H2O + 2 H+ + (-)-Ureidoglycolate -> CO2 + Glyoxylate + 2 Ammonium  (cytosol)
   Genes: allA [SbBS512_E0439]

Subsystem: Nitrogen Metabolism